Curated chemical-gene interactions, Comparative Toxicogenomics Database
Organism: Macaca nemestrina

The compound results in increased expression of protein:
- BDNF, GAD1, GAD2 (PMID 15531528)

Compound: Hydrocortisone (MeSH D006854)
